MNXR186919: reaction in the MetaNetX namespace

Reaction: (E)-4-coumarate + NH4(+) = (3S)-3-Azaniumyl-3-(4-hydroxyphenyl)propanoate
Mass and charge balanced.

The same reaction in each source database:
- MetaCyc RXN-18526: 4-coumarate + ammonium => beta-tyrosine
- ModelSEED rxn46521: NH3 + 4-Coumarate = beta-Tyrosine
